Class: enzyme

Ligands:
(+)-Yanhusanine B (inhibitor, inhibition; pIC50 5.7; human; PMID 32058719)
[this target] inhibitor 9d (inhibitor, inhibition; pIC50 9.9; human; PMID 40396776)
[this target] inhibitor 9d (inhibitor, inhibition; pKi 9.4; human; PMID 40396776)
tanshinone IIA (inhibitor, inhibition; pKi 7.2; human; PMID 23286284)

Target: carboxylesterase 2
Family: Hydrolases & Lipases
Genes: human CES2; mouse Ces2a; rat Ces2h